Reaction: 2 Malonyl-CoA + Propanoyl-CoA + 5 2-Methylmalonyl-CoA <-> 8 Coenzyme A + 7 CO2 + Tylactone (SABIO-RK)